L-serine biosynthesis in Escherichia coli (strain K12)

Class: Amino-acid biosynthesis

Sub-pathway: L-serine from 3-phospho-D-glycerate
Step 1 of 3: D-3-phosphoglycerate dehydrogenase, gene serA (b2913), UniProt P0A9T0, EC 1.1.1.95, 1.1.1.399
  (2R)-3-phosphoglycerate + NAD(+) = 3-phosphooxypyruvate + NADH + H(+) [RHEA:12641] PMID:8550422
  (R)-2-hydroxyglutarate + NAD(+) = 2-oxoglutarate + NADH + H(+) [RHEA:49612] PMID:8550422
  Regulation: Displays feedback inhibition by L-serine. Inhibited by glycine.
Step 2 of 3: Phosphoserine aminotransferase, gene serC (b0907), UniProt P23721, EC 2.6.1.52
  O-phospho-L-serine + 2-oxoglutarate = 3-phosphooxypyruvate + L-glutamate [RHEA:14329] PMID:8706854
  4-(phosphooxy)-L-threonine + 2-oxoglutarate = (R)-3-hydroxy-2-oxo-4-phosphooxybutanoate + L-glutamate [RHEA:16573] PMID:8706854
  Cofactors: pyridoxal 5'-phosphate
  Location: Cytoplasm
  Evidence for the pathway: experimental (PMID:2121717)
Step 3 of 3: Phosphoserine phosphatase, gene serB (b4388), UniProt P0AGB0, EC 3.1.3.3
  O-phospho-L-serine + H2O = L-serine + phosphate [RHEA:21208]
  O-phospho-D-serine + H2O = D-serine + phosphate [RHEA:24873]
  Cofactors: Mg(2+), Mn(2+), Co(2+), Zn(2+)
  Function: Catalyzes the dephosphorylation of phosphoserine (P-Ser). Also catalyzes the hydrolysis of phosphothreonine (P-Thr).
